Variant: MYH14 mutation
KEGG variant 79784v1, Homo sapiens
Type: Loss of function
Gene: MYH14  myosin heavy chain 14

Variations
mutations; OmimVar: 608568

Networks
IgSF CAM signaling (nt06546)

Diseases
Deafness, autosomal dominant (H00604)
Peripheral neuropathy, myopathy, hoarseness, and hearing loss (H02817)

References
Donaudy F et al. Nonmuscle myosin heavy-chain gene MYH14 is expressed in cochlea and mutated in patients affected by autosomal dominant hearing impairment (DFNA4). Am J Hum Genet 74:770-6 (2004) doi:10.1086/383285
Choi BO et al. A complex phenotype of peripheral neuropathy, myopathy, hoarseness, and hearing loss is linked to an autosomal dominant mutation in MYH14. Hum Mutat 32:669-77 (2011) doi:10.1002/humu.21488
